MNXR173453: cellobiose:phosphate alpha-D-glucosyltransferase

Reaction: alpha-D-glucose (MNXM1105027) + alpha-D-glucose 1-phosphate (MNXM1364214) = D-cellobiose (MNXM726888) + phosphate (MNXM9)
Mass and charge balanced.
EC numbers: 2.4.1.20 (cellobiose phosphorylase)

The same reaction in each source database:
- ModelSEED rxn15567 (cellobiose:phosphate alpha-D-glucosyltransferase; R06056): Phosphate + CELB = Glucose-1-phosphate + alpha-D-Glucose
